ZNF462 (zinc finger protein 462)
Signalling relations curated in SPIKE. Organism: Homo sapiens.

Upstream: ATM regulates (effect not stated) ZNF462 by phosphorylation [Matsuoka 2007, PMID 17525332]
Interacts with: PBX1 [PMID 17353115]